EC 2.4.2.38: glycoprotein 2-beta-D-xylosyltransferase

Reaction catalysed:
- N(4)-{beta-D-GlcNAc-(1->2)-alpha-D-Man-(1->3)-[beta-D-GlcNAc-(1->2)-alpha-D-Man-(1->6)]-beta-D-Man-(1->4)-beta-D-GlcNAc-(1->4)-beta-D-GlcNAc}-L-asparaginyl-[protein] + UDP-alpha-D-xylose = N(4)-{beta-D-GlcNAc-(1->2)-alpha-D-Man-(1->3)-[beta-D-GlcNAc-(1->2)-alpha-D-Man-(1->6)]-[beta-D-Xyl-(1->2)]-beta-D-Man-(1->4)-beta-D-GlcNAc-(1->4)-beta-D-GlcNAc}-L-asparaginyl-[protein] + UDP + H(+)
Other names: beta1,2-xylosyltransferase
Comments:
- Specific for N-linked oligosaccharides (N-glycans).
Class: Transferases (EC 2.-.-.-) > Glycosyltransferases (EC 2.4.-.-) > Pentosyltransferases (EC 2.4.2.-)
Rhea reactions: N(4)-{beta-D-GlcNAc-(1->2)-alpha-D-Man-(1->3)-[beta-D-GlcNAc-(1->2)-alpha-D-Man-(1->6)]-beta-D-Man-(1->4)-beta-D-GlcNAc-(1->4)-beta-D-GlcNAc}-L-asparaginyl-[protein] + UDP-alpha-D-xylose = N(4)-{beta-D-GlcNAc-(1->2)-alpha-D-Man-(1->3)-[beta-D-GlcNAc-(1->2)-alpha-D-Man-(1->6)]-[beta-D-Xyl-(1->2)]-beta-D-Man-(1->4)-beta-D-GlcNAc-(1->4)-beta-D-GlcNAc}-L-asparaginyl-[protein] + UDP + H(+) (RHEA:10612)
Pathways recorded on its proteins:
- Protein modification; protein glycosylation (1)

Swiss-Prot proteins (1 in 1 organisms):
- Arabidopsis thaliana (Mouse-ear cress): XYLT (Q9LDH0)
